Text mining of the figure suggests these Homo sapiens genes: BMP2, SMAD1, SMAD4, CALCA

Caption: Schematic summary of the mechanism of the role of BMP2 and the BMPR/Smad1 signaling pathway in the modulation of CGRP expression and progression of BCP. In the nociceptive DRG neurons of rats with BCP, upregulated BMP2 activated downstream BMPR/Smad1 signaling, and increased the release of CGRP, leading to neuroinflammation and contributing to the progression of BCP. This figure was created on Figdraw (www.figdraw.com)
Paper: Activation of the BMP2-SMAD1-CGRP pathway in dorsal root ganglia contributes to bone cancer pain in a rat model. Wei Wang, et al. Heliyon. 2024 Mar 30;10(6). PMC10944225, F8
Pathway figure: Schematic summary of the mechanism of the role of BMP2 and the BMPR/Smad1 signaling pathway in the modulation of CGRP expression and progression of BCP
